Regulon: HrcA regulon
Organism: Staphylococcus saprophyticus subsp. saprophyticus ATCC 15305
Source: RegPrecise 3
Regulator type: Transcription factor
Regulation mode: repressor
Size: 6 genes in 2 operons
Method: comparative genomics reconstruction; positions are relative to the first gene's start codon
Biological process: Heat shock response
Effector: Heat shock
Regulator family: HrcA
Regulator locus tag: SSP1175
Regulog: HrcA - Staphylococcaceae

Regulated operons:
- hrcA-grpE-dnaK-dnaJ. Site: TTAGCACTTGAAACAAAAGAGTGCTAA at -40 (score 7). Genes: hrcA (SSP1175): heat-inducible transcription repressor HrcA; grpE (SSP1176): heat shock molecular chaperone protein GrpE; dnaK (SSP1177): chaperone protein DnaK; dnaJ (SSP1178): chaperone protein dnaJ.
- groES-groEL. Site: TTAGCACTCATTAACTTAAAGTGCTAA at -56 (score 7). Genes: groES (SSP0847): chaperonin GroES protein; groEL (SSP0848): chaperonin GroEL protein.
